EC 2.1.1.330: 5'-demethylyatein 5'-O-methyltransferase

Class: Transferases (EC 2.-.-.-) > Transferring one-carbon groups (EC 2.1.-.-) > Methyltransferases (EC 2.1.1.-)
Reaction catalysed:
- (-)-5'-demethylyatein + S-adenosyl-L-methionine = (-)-yatein + S-adenosyl-L-homocysteine + H(+)
Rhea reactions: (-)-5'-demethylyatein + S-adenosyl-L-methionine = (-)-yatein + S-adenosyl-L-homocysteine + H(+) (RHEA:49040)
Comments:
- The enzyme, characterized from the plant Sinopodophyllum hexandrum, is involved in the biosynthetic pathway of podophyllotoxin, a non-alkaloid toxin lignan whose derivatives are important anticancer drugs.
Pathways recorded on its proteins:
- Aromatic compound metabolism; phenylpropanoid biosynthesis (1)

Swiss-Prot proteins (1 in 1 organisms):
- Sinopodophyllum hexandrum (Himalayan may apple) (Podophyllum hexandrum): OMT1 (A0A0N9HTA1)
